MNXR191663: reaction in the MetaNetX namespace

Reaction: deoxynivalenol = 15-acetyldeoxynivalenol
Not balanced or not checked.
Compounds:
- deoxynivalenol (MNXM1108438; metacycM:CPD-18421), C15H20O6, charge 0, SMILES CC1=C[C@H]2O[C@@H]3[C@H](O)C[C@@](C)(C34CO4)[C@@]2(CO)[C@H](O)C1=O
- 15-acetyldeoxynivalenol (MNXM164059; metacycM:CPD-18420), C17H22O7, charge 0, SMILES CC(=O)OC[C@]12[C@H](O)C(=O)C(C)=C[C@H]1O[C@@H]1[C@H](O)C[C@@]2(C)C12CO2

The same reaction in each source database:
- ModelSEED rxn44761: 15-ADON = DON
